Reaction: H2O + GD1b <-> N-Acetylneuraminate + D-Galactosyl-N-acetyl-D-galactosaminyl-(N-acetylneuraminyl)-D- galactosyl-D-glucosylceramide (SABIO-RK)
MetaNetX Reaction: MNXR128747
Rhea Reaction: 48067 48066 48065 48064

Also curated for: Homo sapiens EC 3.2.1.18 exo-alpha-sialidase (PMID 10861246); Homo sapiens EC 3.2.1.18 exo-alpha-sialidase (PMID 14613940); Homo sapiens EC 3.2.1.18 exo-alpha-sialidase (PMID 4994328); Rattus norvegicus EC 3.2.1.18 exo-alpha-sialidase (PMID 4711815).